Relations of Homo sapiens MORN4 in Comparative Toxicogenomics Database, through Pathway Commons
Pathway Commons computed the links between genes from records about chemicals. Many just mean that two genes share a chemical or a treatment in the cited papers.

MORN4 has its expression controlled by NOG [PMID 27188386].
MORN4 is affected by aristolochic acid A [PMID 33212167]; benzo[a]pyrene [PMID 22316170, 27901495]; bisphenol A [PMID 29275510]; cisplatin [PMID 27392435]; cyclosporin A [PMID 25562108]; dorsomorphin [PMID 27188386]; nickel atom [PMID 24768652, 25583101]; phenylmercury acetate [PMID 26272509, 27188386]; sunitinib [PMID 31533062]; temozolomide [PMID 31758290]; valproic acid [PMID 23179753, 25979313, 26272509, 27188386, 28001369].